Relations of Homo sapiens ZFP2 in Comparative Toxicogenomics Database, through Pathway Commons
Pathway Commons computed the links between genes from records about chemicals. Many just mean that two genes share a chemical or a treatment in the cited papers.

ZFP2 has its expression controlled by NOG [PMID 27188386].
ZFP2 is affected by 15-acetyldeoxynivalenol [PMID 23792671]; benzo[a]pyrene [PMID 27901495]; bisphenol A [PMID 29275510]; dorsomorphin [PMID 27188386]; entinostat [PMID 26272509, 27188386]; hydroquinone [PMID 31256213]; methotrexate [PMID 24449571]; methylmercury chloride [PMID 28001369]; nickel atom [PMID 24768652, 25583101]; panobinostat [PMID 27188386]; phenylmercury acetate [PMID 27188386]; propanal [PMID 26079696]; silicon dioxide [PMID 23806026]; trichostatin A [PMID 24935251, 26272509, 27188386]; valproic acid [PMID 23179753, 24935251, 26272509, 27188386, 28001369].